iLJ478: Mannitol Metabolism
Organism: Thermotoga maritima MSB8
2 reactions and 1 gene.

1. Mannitol dehydrogenase (fructose) (MNLDH2), EC 1.1.1.67, 1.1.1.11
   D-Mannitol + NAD+ => D-Fructose + H+ + NADH  (cytosol)
   Genes: TM0298
   Rhea 12087, 12084; KEGG R00868; MetaNetX MNXR101675

2. Mannitol dehydrogenase (MNLDHr), EC 1.1.1.255
   D-Mannitol + NAD+ <=> H+ + D-Mannose + NADH  (cytosol)
   Genes: TM0298
   Rhea 15032, 15030; KEGG R07135; MetaNetX MNXR101676